Fluoroestradiol F-18 Drug Metabolism (SMP0130931)

Organism: Homo sapiens
Category: Metabolite Pathway / Metabolic

Summary
Fluoroestradiol F-18 is a drug that is not metabolized by the human body as determined by current research and biotransformer analysis. Fluoroestradiol F-18 passes through the liver and is then excreted from the body mainly through the kidney.

Proteins
Solute carrier organic anion transporter family member 1B1 (SLCO1B1, Q9Y6L6)

Compounds and other labels in the diagram
Liver

References
PMID 29126136, PMID 10358072, PMID 10601278, PMID 10644574